Schematic hypothetical model of key pathways and candidate genes under drought stress in the seed germination stage in faba bean
Accurate Long-Read RNA Sequencing Analysis Reveals the Key Pathways and Candidate Genes under Drought Stress in the Seed Germination Stage in Faba Bean. Xin Wen, et al. Int J Mol Sci. 2024 Aug;25(16). PMC11354372, F6

A schematic hypothetical model of key pathways and candidate genes under drought stress in the seed germination stage in faba bean. ABA, abscisic acid; IAA, indole-3-acetic acid; MPKK, mitogen-activated protein kinase; PPP, pentose phosphate pathway; RFOs, raffinose family oligosaccharides; SNARE, N-Ethylmaleimide-sensitive factor adaptor protein receptor; TCA, Tricarboxylic acid
